Reactions recorded in ECMDB (Escherichia coli K-12 MG1655)

Peptide-L-methionine + Thioredoxin disulfide + Water + L-Methionine <=> Peptide-L-methionine (S)-S-oxide + Thioredoxin + L-methionine (S)-S-oxide
2 L-Glutamate + NAD <=> L-Glutamine + alpha-Ketoglutarate + NADH + Hydrogen ion
alpha-Ketoglutarate + L-Glutamine + Hydrogen ion + NADPH => 2 L-Glutamate + NADP
2-Dehydro-3-deoxy-D-arabino-heptonate 7-phosphate <=> 3-Dehydroquinate + Phosphate
L-Arginine + Adenosine triphosphate + tRNA(Arg) <=> Adenosine monophosphate + L-Arginyl-tRNA(Arg) + Pyrophosphate
2-Octaprenylphenol + Oxygen + NADPH + Hydrogen ion <=> 2-Octaprenyl-6-hydroxyphenol + NADP + Water
1-Acyl-sn-glycero-3-phosphocholine + Water <=> Glycerophosphocholine + Carboxylate
Glucose 1-phosphate <=> Glucose 6-phosphate
Water + Histidinol phosphate <=> L-Histidinol + Phosphate
Hydrogen ion + NADH + trans-3-cis-11-vacceoyl-[acyl-carrier protein] => NAD + cis-octadec-11-enoyl-[acyl-carrier protein] (n-C18:1) (PMID 21988831)
dTDP-4-Dehydro-6-deoxy-L-mannose + Hydrogen ion + NADPH <=> Deoxythymidine diphosphate-L-rhamnose + NADP
4,6-Dideoxy-4-oxo-dTDP-D-glucose <=> dTDP-4-Dehydro-6-deoxy-L-mannose
Phosphoadenosine phosphosulfate + Water <=> Adenosine phosphosulfate + Phosphate
Adenosine triphosphate + L-Cysteine + L-Glutamate <=> ADP + gamma-Glutamylcysteine + Hydrogen ion + Phosphate
N-Acetylornithine + Water <=> Acetic acid + Ornithine + L-Ornithine
Glycine + Tetrahydrofolic acid + NAD <=> 5,10-Methylene-THF + Ammonia + Carbon dioxide + NADH + Hydrogen ion
N5-Formyl-H4F + Hydrogen ion => Water + 5,10-Methenyltetrahydrofolate
Guanosine 3'-diphosphate 5'-triphosphate + Water <=> Hydrogen ion + Phosphate + Guanosine 3',5'-bis(diphosphate)
2 5-Aminolevulinic acid <=> Hydrogen ion + 2 Water + Porphobilinogen
4 Porphobilinogen + Water <=> Hydroxymethylbilane + 4 Ammonia
Hydrogen ion + NADH + trans-3-cis-5-dodecenoyl-[acyl-carrier protein] => cis-dodec-5-enoyl-[acyl-carrier protein] (n-C12:1) + NAD (PMID 21988831)
Adenosine triphosphate <=> Cyclic AMP + Pyrophosphate
Pyruvic acid + Ubiquinone-1 + Water <=> Acetic acid + Ubiquinol-8 + Carbon dioxide
alpha-Amino acid + Water + Acceptor <=> 2-Oxo acid + Ammonia + Reduced acceptor
D-4'-Phosphopantothenate + Cytidine triphosphate + L-Cysteine => 4-Phosphopantothenoylcysteine + Cytidine monophosphate + Hydrogen ion + Pyrophosphate
Deoxyuridine triphosphate + Water <=> dUMP + Hydrogen ion + Pyrophosphate
Orotidylic acid + Pyrophosphate <=> Orotic acid + Phosphoribosyl pyrophosphate
Adenosine triphosphate + RNA <=> Pyrophosphate
Glycolic acid + Oxygen <=> Glyoxylic acid + Hydrogen peroxide
Glycolic acid + Oxygen <=> Glyoxylic acid + Hydrogen peroxide
Choline + Acceptor <=> Betaine aldehyde + Reduced acceptor
Hydrogen ion + NADH + trans-3-cis-7-myristoleoyl-[acyl-carrier protein] => NAD + cis-tetradec-7-enoyl-[acyl-carrier protein] (n-C14:1) (PMID 21988831)
Betaine aldehyde + Water + NADP => Betaine + 2 Hydrogen ion + NADPH
L-Serine <=> Pyruvic acid + Ammonia
5-carboxyamino-1-(5-phospho-D-ribosyl)imidazole <=> 5-Amino-1-(5-phospho-D-ribosyl)imidazole-4-carboxylate
Guanosine diphosphate mannose <=> GDP-4-Dehydro-6-deoxy-D-mannose + Water
Adenosine triphosphate + L-Homoserine <=> ADP + Hydrogen ion + O-Phosphohomoserine
Adenosine triphosphate + Pyridoxal <=> ADP + Hydrogen ion + Pyridoxal 5'-phosphate
Fructose 6-phosphate + L-Glutamine <=> Glucosamine 6-phosphate + L-Glutamate
Hydrogen ion + NADH + trans-3-cis-9-palmitoleoyl-[acyl-carrier protein] => cis-hexadec-9-enoyl-[acyl-carrier protein] (n-C16:1) + NAD (PMID 21988831)
Hydrogen ion + NADH + trans-Dec-2-enoyl-[acyl-carrier protein] => Decanoyl-ACP (n-C10:0ACP) + NAD (PMID 21988831)
Hydrogen ion + NADH + trans-Dodec-2-enoyl-[acyl-carrier protein] => Dodecanoyl-ACP (n-C12:0ACP) + NAD (PMID 21988831)
Hydrogen ion + NADH + trans-Hex-2-enoyl-[acyl-carrier protein] => Hexanoyl-ACP (n-C6:0ACP) + NAD (PMID 21988831)
Hydrogen ion + NADH + trans-Hexadec-2-enoyl-[acyl-carrier protein] => NAD + Palmitoyl-ACP (n-C16:0ACP) (PMID 21988831)
Hydrogen ion + NADH + trans-Oct-2-enoyl-[acyl-carrier protein] => NAD + Octanoyl-ACP (n-C8:0ACP) (PMID 21988831)
Hydrogen ion + NADH + trans-octadec-2-enoyl-[acyl-carrier protein] => NAD + Octadecanoyl-ACP (n-C18:0ACP) (PMID 21988831)
Hydrogen ion + NADH + trans-Tetradec-2-enoyl-[acyl-carrier protein] => Myristoyl-ACP (n-C14:0ACP) + NAD (PMID 21988831)
Hydrogen ion + NADPH + trans-3-cis-11-vacceoyl-[acyl-carrier protein] => NADP + cis-octadec-11-enoyl-[acyl-carrier protein] (n-C18:1) (PMID 21988831)
Hydrogen ion + NADPH + trans-3-cis-5-dodecenoyl-[acyl-carrier protein] => cis-dodec-5-enoyl-[acyl-carrier protein] (n-C12:1) + NADP (PMID 21988831)
Hydrogen ion + NADPH + trans-3-cis-7-myristoleoyl-[acyl-carrier protein] => NADP + cis-tetradec-7-enoyl-[acyl-carrier protein] (n-C14:1) (PMID 21988831)
Hydrogen ion + NADPH + trans-3-cis-9-palmitoleoyl-[acyl-carrier protein] => cis-hexadec-9-enoyl-[acyl-carrier protein] (n-C16:1) + NADP (PMID 21988831)
Hydrogen ion + NADPH + trans-Dec-2-enoyl-[acyl-carrier protein] => Decanoyl-ACP (n-C10:0ACP) + NADP (PMID 21988831)
Hydrogen ion + NADPH + trans-Dodec-2-enoyl-[acyl-carrier protein] => Dodecanoyl-ACP (n-C12:0ACP) + NADP (PMID 21988831)
Hydrogen ion + NADPH + trans-Hex-2-enoyl-[acyl-carrier protein] => Hexanoyl-ACP (n-C6:0ACP) + NADP (PMID 21988831)
Hydrogen ion + NADPH + trans-Hexadec-2-enoyl-[acyl-carrier protein] => NADP + Palmitoyl-ACP (n-C16:0ACP) (PMID 21988831)
Hydrogen ion + NADPH + trans-Oct-2-enoyl-[acyl-carrier protein] => NADP + Octanoyl-ACP (n-C8:0ACP) (PMID 21988831)
Hydrogen ion + NADPH + trans-octadec-2-enoyl-[acyl-carrier protein] => NADP + Octadecanoyl-ACP (n-C18:0ACP) (PMID 21988831)
Hydrogen ion + NADPH + trans-Tetradec-2-enoyl-[acyl-carrier protein] => Myristoyl-ACP (n-C14:0ACP) + NADP (PMID 21988831)
Enoylglutaryl-[acyl-carrier protein] methyl ester + Hydrogen ion + NADPH => Glutaryl-[acyl-carrier protein] methyl ester + NADP (PMID 21988831)
Enoylpimeloyl-[acyl-carrier protein] methyl ester + Hydrogen ion + NADPH => NADP + Pimeloyl-[acyl-carrier protein] methyl ester (PMID 21988831)